SynGO synapse annotation of Slc17a7
GO-CAM causal activity model. Organism: Rattus norvegicus.
Rationale: Purified synaptic vesicles from a crude hippocampal LS1 fraction were analyzed using western blotting to identify the expression of VGLUT1. In Figure 4b the LS1 fraction was analyzed using western blotting. A clear signal for VGLUT1 was observed in the total crude vesicular fraction (lane T), indicating that a subset of SVs in the fraction is expressing VGLUT1. As an indirect control for antibody specificity, a subset of the SVs that were immunoisolated for VGLUT2 do not show a VGLUT1 WB signal.. Experimental description: Wistar rats, kept at the animal facilities at the Institute of Basic Medical Sciences, University of Oslo (Norway) or at VU University Medical Center (Amsterdam, The Netherlands), were handled according to the European regulations and under veterinary agreement and supervision.
Gene products: Slc17a7

Annotated activities:
1. activity of Slc17a7 [PMID 18502731]
   occurs in: synaptic vesicle membrane (part of hippocampal formation) [PMID 18502731]